Pathway figure: Few molecular mechanisms by which TAM affects EC
Paper: Current status of research on the mechanisms of tumor-associated macrophages in esophageal cancer progression. Yuchao Tang, et al. Front Oncol. 2024;14(NA). PMC11638059, F3
Possible Homo sapiens genes, matched automatically to the figure's text: CCL22, CCR4, VEGFA, MMP9, S100A9, S100A8

Caption: Few molecular mechanisms by which TAM affects EC.TAM releases CCL22 to bind to CCR4, activating the FAK/AKT signaling pathway and causing tumor cells to undergo EMT. Macrophages in hypoxic environments upregulate the expression of HIF-1α and promote the secretion of IL-8, the latter of which increases the expression of PD-L1 in cancer cells, which in turn promotes immunosuppression. TAM promotes the expression of S100A8/A9 in ESCC cells, which in turn enhances tumor cell migration and invasion by inducing AKT and p38 MAPK signaling pathways. TAMs can secrete pro-vascular factors such as VEGFA and MMP9 to promote tumor angiogenesis
